Target: C14orf132
Organism: Homo sapiens
Identifier: Q9NPU4
Protein name: Uncharacterized protein C14orf132

Regulation collected from pathway and interaction resources:
- AR (Androgen receptor) regulates transcription of C14orf132 [HTRIdb; PMID 20610535]
- STAT6 (Signal transducer and activator of transcription 6) regulates transcription of C14orf132 [PAZAR; PMID 21828071]

Intercellular roles and location: cell surface, transmembrane, transmembrane predicted